Proposed mechanism describes how HLA-G interacts with NK cells to facilitate spiral artery remodeling and the functions of the PD-1/PD-L1 pathway on T cells
Cost-optimized placenta-targeted nanoparticle for localized immune cloaking in recurrent pregnancy loss. Mohsen Dashti, et al. Reprod Fertil. 2025 Oct;6(4). PMC12927450, F2

The proposed mechanism describes how HLA-G interacts with NK cells to facilitate spiral artery remodeling and the functions of the PD-1/PD-L1 pathway on T cells. HLA-G binds to the KIR2DL4 receptor on NK cells. The KIR2DL4 receptor associates with TRAF6, leading to TAK1 phosphorylation and activation of the NF-κB pathway. Concurrently, KIR2DL4 engages with DNA-PKcs, initiating Akt phosphorylation and subsequently increasing p21 expression. The phosphorylated Akt further stimulates the NF-κB pathway, inducing the senescence-associated secretory phenotype (SASP). As a result, SASP-related factors such as IL-6 and IL-8 are produced, which enhance vascular permeability, support angiogenesis, and promote tissue invasion. PD-1 suppresses T cell activity by recruiting phosphatases, particularly SHP2. These phosphatases antagonize the stimulatory signals generated through T cell receptor (TCR) engagement with MHCI and CD28 interaction with CD80 and/or CD86. Specifically, they inhibit key signaling components, such as ZAP70, as well as the phosphoinositide 3-kinase (PI3K)–AKT pathway. The cumulative effect is a reduction in the activation of transcription factors, including mTOR and BATF, which are critical for T cell activation, proliferation, effector function, and survival

Text mining of the figure suggests these Homo sapiens genes: TRAF6, KIR2DL4, BATF, CD28, MTOR, ZAP70, TF, HLA-G
